Organism: Homo sapiens

Steps (the source gives no order):

(1) TFB1M dimethylates adenosine-936 and adenosine-937 of 12S rRNA yielding 6-dimethyladenosine-936 and 6-dimethyladenosine-937
Inputs: 4 SAM + MT-RNR1 (RNA)
Outputs: MT-RNR1 (RNA) + 4 SAH
Compartment: mitochondrial matrix
Catalyst: TFB1M, rRNA (adenine-N6,N6-)-dimethyltransferase activity (EC 2.1.1)
TFB1M transfers methyl groups from S-adenosylmethionine to the 6 position of adenosine residues at nucleotides 936 and 937 in 12S mitochondrial rRNA (McCulloch et al. 2002, Seidel-Rogol et al. 2003, Cotney et al. 2009, Guja et al. 2013). The mitochondrial RNA polymerase POLRMT associates directly with TFB1M and increases its methylase activity (Surovtseva and Shadel 2013). Alleles of TFB1M modify the severity of hearing loss associated with the A1555G mutation in 12S rRNA (Bykhovskaya et al. 2004). The A1555G mutation may cause hypermethylation of 12S rRNA which activates AMP kinase, E2F1, and apoptosis (Cotney et al. 2009, Raimundo et al. 2012), however the reported hypermethylation and deafness phenotype have been questioned (Lee et al. 2015). Disruption of Tfb1m in mice is lethal and causes loss of adenine methylation of the 12S RNA (Metodiev et al. 2009).
Where:
  SAM = S-adenosyl-L-methionine zwitterion
  SAH = S-adenosyl-L-homocysteine zwitterion
PMID: 23804760, 19356719, 22341444, 12496758, 26464487, 23303773, 19417006, 15110318, 11809803
Follows, from another pathway: SLC25A26 exchanges cytosolic AdoMet for mitochondrial AdoHcy

(2) MRM2 (FTSJ2) methylates uridine-1369 of 16S rRNA yielding 2'-O-methyluridine
Inputs: SAM + MT-RNR2 (RNA)
Outputs: MT-RNR2 (RNA) + SAH
Compartment: mitochondrial matrix
Catalyst: FTSJ2 (MRM2), rRNA (uridine-2'-O-ribose)-methyltransferase activity (EC 2.1.1)
MRM2 (FTSJ2) located in foci near mitochondrial nucleoids (Lee et al. 2013) transfers a methyl group from S-adenosylmethionine to the 2' hydroxyl of uridine-1369 in 16S rRNA (Lee and Bogenhagen 2014, Rorbach et al. 2014). Inactivation of FTSJ2 causes aberrant assembly of large mitochondrial subunits, reduced mitochondrial translation, and respiratory incompetence (Rorbach et al. 2014).
PMID: 24036117, 25009282, 25074936
Follows, from another pathway: SLC25A26 exchanges cytosolic AdoMet for mitochondrial AdoHcy

(3) RPUSD4 in the mitochondrial pseudouridylation module transforms uridine-1397 to pseudouridine-1397 in mitochondrial 16S rRNA
Inputs: MT-RNR2 (RNA)
Outputs: MT-RNR2 (RNA)
Compartment: mitochondrial matrix
Catalyst: mitochondrial pseudouridylation module, pseudouridine synthase activity (active unit: RPUSD4) (EC 5.4.99.12)
RPUSD4 is part of a larger complex, the mitochondrial pseudouridylation module (FASTKD2:MTERF3:NGRN:RCC1L:RPUSD3:RPUSD4:TRUB2) (Arroyo et al. 2016, Antonicka et al. 2017), which binds 16S rRNA (Arroyo et al. 2016, Zaganelli et al. 2017, Antonicka et al. 2017), and cosediments with the mitochondrial large ribosomal subunit (Antonicka et al. 2017). RPUSD4 transforms a uridine residue at nucleotide 1397 of 16S rRNA to a pseudouridine residue (Zaganelli et al. 2017, Antonicka et al. 2017). Depletion of RPUSD4 causes a reduction in the amount of 16S rRNA (Arroyo et al. 2016, Zaganelli et al. 2017). Depletion of both RPUSD4 and TRUB2 by RNA interference causes a reduction in assembly of the mitochondrial large ribosomal subunit and the 55S ribosome (Antonicka et al. 2017).
Where:
  MT-RNR2 (RNA): with pseudouridine at 1397
  mitochondrial pseudouridylation module = complex of NGRN, RPUSD4, FASTKD2, MTERF3, RCC1L, RPUSD3, TRUB2
PMID: 27667664, 27974379, 28082677
Follows, from another pathway: Mitochondrial RNase P (mtRNase P) cleaves the 5' ends of pre-tRNAs and ELAC2 (RNase Z) cleaves the 3' ends of pre-tRNAs in the H strand transcript

(4) NSUN4 methylates cytidine-841 of 12S rRNA yielding 5-methylcytidine-841
Inputs: SAM + MT-RNR1 (RNA)
Outputs: MT-RNR1 (RNA) + SAH
Compartment: mitochondrial matrix
Catalyst: MTERF4:NSUN4, rRNA (cytosine-C5-)-methyltransferase activity (active unit: NSUN4) (EC 2.1.1)
MTERF4 forms a complex with NSUN4 (Camara et al. 2011, Spahr et al. 2012, Yakubovskaya et al. 2012) and recruits NSUN4 to the ribosome where NSUN4 transfers a methyl group from S-adenosylmethionine to the 5 position of cytidine-841 in 12S rRNA (Camara et al. 2011). Knockout of MTERF4 in mice is lethal and cardiomyocyte-specific knockout is accompanied by mitochondrial cardiomyopathy (Camara et al. 2011).
Where:
  MTERF4:NSUN4 = complex of NSUN4, MTERF4
PMID: 22949673, 21531335, 23022348
Follows, from another pathway: SLC25A26 exchanges cytosolic AdoMet for mitochondrial AdoHcy

(5) MRM3 (RNMTL1) methylates guanosine-1370 of 16S rRNA yielding 2'-O-methylguanosine-1370
Inputs: SAM + MT-RNR2 (RNA)
Outputs: MT-RNR2 (RNA) + SAH
Compartment: mitochondrial matrix
Catalyst: RNMTL1 (MRM3), rRNA (guanosine-2'-O-ribose)-methyltransferase activity
MRM3 (RNMTL1) associates with the large mitochondrial ribosomal subunit and transfers a methyl group from S-adenosylmethionine to the 2' hydroxyl group of guanosine-1370 of 16S rRNA (Lee et al. 2013, Lee and Bogenhagen 2014). Inactivation of RNMTL1 causes aberrant assembly of large ribosomal subunits, decreased mitochondrial translation, and respiratory incompetence (Rorbach et al. 2014).
PMID: 24036117, 25009282, 25074936
Follows, from another pathway: SLC25A26 exchanges cytosolic AdoMet for mitochondrial AdoHcy

(6) MRM1 methylates guanosine-1145 of 16S rRNA yielding 2'-O-methylguanosine-1145
Inputs: SAM + MT-RNR2 (RNA)
Outputs: MT-RNR2 (RNA) + SAH
Compartment: mitochondrial matrix
Catalyst: MRM1, rRNA (guanosine-2'-O-ribose)-methyltransferase activity
MRM1 located in foci near mitochondrial nucleoids (Lee et al. 2013) transfers a methyl group from S-adenosylmethionine to the 2' hydroxyl of guanosine-1145 in 16S rRNA (Lee and Bogenhagen 2014).
PMID: 24036117, 25074936
Follows, from another pathway: SLC25A26 exchanges cytosolic AdoMet for mitochondrial AdoHcy

Participating genes (15): FASTKD2, MRM1, MRM2, MRM3, MT-RNR1, MT-RNR2, MTERF3, MTERF4, NGRN, NSUN4, RCC1L, RPUSD3, RPUSD4, TFB1M, TRUB2

Name of the pathway: rRNA modification in the mitochondrion
Reactome R-HSA-6793080; GO: rRNA modification (GO:0000154)

Parent pathway: rRNA processing in the mitochondrion

Five modified nucleotides have been detected in the 12S rRNA: 5-methylcytidine-841 catalyzed by NSUN4, 6-dimethyladenosine-936 catalyzed by TFB1M, 6-dimethyladenosine-937 catalyzed by TFB1M, 5-methyluridine-429, and 4-methylcytidine-839 (reviewed in Van Haute et al. 2015). Four modified nucleotides have been detected in 16S rRNA: 2'-O-methylguanosine-1145 catalyzed by MRM1, 2'-O-methylguanosine-1370 catalyzed by RNMTL1 (MRM3), 2'-O-methyluridine-1369 catalyzed by FTSJ2 (MRM2), and pseudouridine-1397. 2'-O-methyluridine-1369 and 2'-O-methylguanosone-1370 occur in the A-loop of rRNA which is located at the peptidyl transferase center of the large subunit. Here the modified residues play a role in interaction with the aminoacyl site of tRNA. Knockouts of TFB1M and NSUN4 are lethal in mice and mutations in TFB1M may be related to aminoglycoside-induced deafness (reviewed in Van Haute et al. 2015).
PMID: 22642575, 26016801